lactaldehyde dehydrogenase
Rhea reaction RHEA:14277

Enzyme classification: EC 1.2.1.22, lactaldehyde dehydrogenase
Equation: (S)-lactaldehyde + NAD(+) + H2O = (S)-lactate + NADH + 2 H(+)
Participants:
- (S)-lactaldehyde: CHEBI:18041; formula C3H6O2, charge 0; SMILES C[C@H](O)C=O
- NAD(+) [NAD(1−)]: CHEBI:57540; formula C21H26N7O14P2, charge -1; SMILES NC(=O)c1ccc[n+]([C@@H]2O[C@H](COP(=O)([O-])OP(=O)([O-])OC[C@H]3O[C@@H](n4cnc5c(N)ncnc54)[C@H](O)[C@@H]3O)[C@@H](O)[C@H]2O)c1
- H2O [water]: CHEBI:15377; formula H2O, charge 0; SMILES O
- (S)-lactate: CHEBI:16651; formula C3H5O3, charge -1; SMILES C[C@H](O)C(=O)[O-]
- NADH [NADH(2−)]: CHEBI:57945; formula C21H27N7O14P2, charge -2; SMILES NC(=O)C1=CN([C@@H]2O[C@H](COP(=O)([O-])OP(=O)([O-])OC[C@H]3O[C@@H](n4cnc5c(N)ncnc54)[C@H](O)[C@@H]3O)[C@@H](O)[C@H]2O)C=CC1
- 2 x H(+) [hydron]: CHEBI:15378; formula H, charge 1; SMILES [H+]
Reaction SMILES (left to right): [H]C(=O)[C@H](C)O.NC(=O)C1=CC=C[N+]([C@@H]2O[C@H](COP(=O)([O-])OP(=O)([O-])OC[C@H]3O[C@@H](N4C=NC5=C4N=CN=C5N)[C@H](O)[C@@H]3O)[C@@H](O)[C@H]2O)=C1.[H]O[H]>>C[C@H](O)C(=O)[O-].NC(=O)C1=CN([C@@H]2O[C@H](COP(=O)([O-])OP(=O)([O-])OC[C@H]3O[C@@H](N4C=NC5=C4N=CN=C5N)[C@H](O)[C@@H]3O)[C@@H](O)[C@H]2O)C=CC1.[H+].[H+]
Status: approved, chemically balanced.
Gene Ontology function: GO:0008911 lactaldehyde dehydrogenase (NAD+) activity
Cross-references: EcoCyc LACTALDDEHYDROG-RXN; MetaCyc LACTALDDEHYDROG-RXN; KEGG R01446
Specific form of: an aldehyde + NAD(+) + H2O = a carboxylate + NADH + 2 H(+) (RHEA:16185)

Enzymes curated in Swiss-Prot (7 proteins, 7 organisms):
- Escherichia coli (strain K12): aldA, Lactaldehyde dehydrogenase (P25553; physiological direction left-to-right; experimental; PMID:27671251, PMID:3298215, PMID:3308886, PMID:6345530)
- Methanocaldococcus jannaschii (strain ATCC 43067 / DSM 2661 / JAL-1 / JCM 10045 / NBRC 100440) (Methanococcus jannaschii): MJ1411, Lactaldehyde dehydrogenase (Q58806; experimental; PMID:16585745)
- Methanococcus aeolicus (strain ATCC BAA-1280 / DSM 17508 / OCM 812 / Nankai-3): Maeo_1030, Lactaldehyde dehydrogenase (A6UVT6)
- Methanococcus maripaludis (strain C5 / ATCC BAA-1333): MmarC5_0090, Lactaldehyde dehydrogenase (A4FW36)
- Methanococcus maripaludis (strain C7 / ATCC BAA-1331): MmarC7_0731, Lactaldehyde dehydrogenase (A6VH72)
- Methanococcus maripaludis (strain DSM 14266 / JCM 13030 / NBRC 101832 / S2 / LL): MMP1487, Lactaldehyde dehydrogenase (Q6LX65)
- Methanococcus vannielii (strain ATCC 35089 / DSM 1224 / JCM 13029 / OCM 148 / SB): Mevan_0796, Lactaldehyde dehydrogenase (A6UQD0)

Literature: PMID:16585745, PMID:17173928, PMID:4310089, PMID:6345530, PMID:5821022
